Pathway figure: NAD+ metabolism and the control of energy homeostasis - a balancing act between mitochondria and the nucleus
Paper: NAD+ metabolism and the control of energy homeostasis - a balancing act between mitochondria and the nucleus. Carles Cantó, et al. Cell Metab. ;22(1):31-53. PMC4487780, Figure 1
Automatic matches of the figure's words to Homo sapiens gene names (unchecked): QPRT, ACMSD, CD38, NAMPT, NMNAT1, NMNAT3, NMNAT2, NAPRT

Caption: Tryptophan (Trp), nicotinic acid (NA), nicotinamide (NAM) and nicotinamide riboside (NR) are utilized through distinct metabolic pathways to form NAD+. A. NAD+synthesis from NA, also known as the Preiss-Handler pathway, is initiated by the NA phosphoribosyltransferase (NAPRT), which uses phosphoribosyl pyrophosphate (PRPP) to form NAMN. Together with ATP, NAMN is then converted into NAAD by the NMN adenylyl transferase (NMNAT1-3) enzymes. Finally, NA adenine dinucleotide (NAAD) is transformed to NAD+ through an amidation reaction catalyzed by the NAD+ synthase (NADSYN) enzyme. B. The de novo biosynthesis of NAD+ from tryptophan (Trp) starts with the conversion of Trp to N-formylkynurenine by either indoleamine 2,3-dioxygenase (IDO) or tryptophan 2,3-dioxygenase (TDO). After four reaction steps, N-formylkynurenine can be subsequently converted to the unstable α-amino-β-carboxymuconate-ε-semialdehyde (ACMS), which can undergo nonenzymatic cyclization to quinolinic acid. The last step of the de novo biosynthesis component is comprised of the quinolinate phosphoribosyltransferase (QPRT)-catalyzed formation of NAMN, using PRPP as a co-substrate, which is converted to NAD+ via the remaining pathway described in panel A. C. ACMS can also be diverted away from NAD+synthesis, by ACMS decarboxylase (ACMSD), to form α-amino-β-muconate-ε-semialdehyde (AMS) and can then be oxidized via the glutarate pathway and TCA cycle to CO2 and water, or nonenzymatically converted to picolinic acid. D. The synthesis of NAD+ from NAM or NR is more direct and relies on only 2 steps each. NAM is converted by the rate-limiting nicotinamide phosphoribosyltransferase (NAMPT) to form NMN, using PRPP as cosubstrate. NMN is also the product of phosphorylation of NR by the NR kinases (NRK1-2). The subsequent conversion of NMN to NAD+ is catalyzed by the NMNAT enzymes. The blue boxes depict the 3 families of NAD+ consuming enzymes and some of the key processes to which they have been linked. NMN, NAM mononucleotide; NAMN, NA mononucleotide; NAAD, NA adenine dinucleotide; NRK, NR kinase; NMNAT, NMN adenylyltransferase; NADSYN, NAD+ synthetase.
